Organism: Homo sapiens
Modification: cleavage

Substrates and sites (the sources may list a subunit or partner of the modifying enzyme):
- [this protein]: Phe863 [HPRD; PMID 10087256, 12589057]

Enzyme: NUP98
Protein name: Nuclear pore complex protein Nup98-Nup96